Reaction catalysed:
- UDP-glucose + a flavanone = UDP + a flavanone 7-O-beta-D-glucoside
Rhea reactions: (2S)-naringenin + UDP-alpha-D-glucose = (2S)-naringenin 7-O-beta-D-glucoside + UDP + H(+) (RHEA:65152); (2S)-hesperetin + UDP-alpha-D-glucose = (2S)-hesperetin 7-O-beta-D-glucoside + UDP + H(+) (RHEA:65244)

Swiss-Prot proteins (3 in 3 organisms):
- Homo sapiens (Human): UGT3A2 (Q3SY77)
- Malus domestica (Apple) (Pyrus malus): UGT75L17 (A7MAS5)
- Mus musculus (Mouse): Ugt3a2 (Q8JZZ0)

This is EC 2.4.1.185, flavanone 7-O-beta-glucosyltransferase.
Class: Transferases (EC 2.-.-.-) > Glycosyltransferases (EC 2.4.-.-) > Hexosyltransferases (EC 2.4.1.-)
Comments:
- Naringenin and hesperetin can act as acceptors.
- No action on flavones or flavonols.
